Proprotein Convertase Subtilisin Kexin Type 9 Inhibitors Reduce Platelet Activation Modulating ox-LDL Pathways
Proprotein Convertase Subtilisin Kexin Type 9 Inhibitors Reduce Platelet Activation Modulating ox-LDL Pathways. Vittoria Cammisotto, et al. Int J Mol Sci. 2021 Jul;22(13):7193. PMC8267646, F4

Circulating PCSK9 can bind the CD36 receptor on platelets and activates the downstream signaling including NOX2 activation, ROS production, and platelet activation. PCSK9i modulate platelet function and oxidative stress both reducing NOX2 activation by preventing the interplay between free PCSK9 molecule and CD36 receptor and reducing oxLDL effect on CD36 and LOX1. Green arrow: PCSK9i pathway. Red lines: PCSK9 and ox-LDL pathway. Abbreviation: PCSK9 inhibitors (PCSK9i); Thromboxane A2 (TxA2); soluble NOX2-derived peptide (sNOX2-dp), hydrogen peroxide (H2O2); low-density lipoprotein (LDL), oxidized-LDL (ox-LDL).

Text mining of the figure suggests these Homo sapiens genes: IL9, RPSA, MAPK1, PSMD7, TP63, ARHGEF2, RABEPK, LANCL1, EBNA1BP2, BRMS1L, ARMH1, H3P28, CYBB, OLR1, PCSK9, CD36
